MNXR196141: reaction in the MetaNetX namespace

Reaction: tubocurarine (MNXM1367537) = (R)-N-methylcoclaurine (MNXM6558) + (S)-N-methylcoclaurine (MNXM934)
Not balanced or not checked.
Compounds:
- tubocurarine (MNXM1367537; chebi:9774), C37H41N2O6, charge 1, SMILES COC1=CC2=C3C=C1OC1=CC(=CC=C1O)C[C@@H]1C4=C(C=C(OC)C(O)=C4OC4=CC=C(C=C4)C[C@@H]3N(C)CC2)CC[N+]1(C)C
- (R)-N-methylcoclaurine (MNXM6558; chebi:57755), C18H22NO3, charge 1, SMILES COC1=CC2=C(C=C1O)[C@@H](CC1=CC=C(O)C=C1)[NH+](C)CC2
- (S)-N-methylcoclaurine (MNXM934; chebi:57993), C18H22NO3, charge 1, SMILES COC1=CC2=C(C=C1O)[C@H](CC1=CC=C(O)C=C1)[NH+](C)CC2

The same reaction in each source database:
- KEGG R08458: (S)-N-Methylcoclaurine + (R)-N-Methylcoclaurine <=> Tubocurarine
